RAF (Raf subfamily of MAP3K)
Signalling relations curated in SPIKE. Organism: Homo sapiens.
A MAP kinase kinase kinases (MAP3Ks), which functions downstream of the Ras family of membrane associated GTPases to which it binds directly. Once activated, the cellular RAF1 protein can phosphorylate to activate the dual specificity protein kinases MEK1 and MEK2, which in turn phosphorylate to activate the serine/threonine specific protein kinases, ERK1 and ERK2

- Family with members: ARAF, BRAF, RAF1
- Upstream: Ras GTPases activates (+) RAF [Dent 2003, PMID 12947395]
- Upstream: Akt inhibits (-) RAF by phosphorylation [To 2005, PMID 16123588]
- Upstream: GTP-Ras activates (+) RAF by phosphorylation [Dent 2003, PMID 12947395]
- Upstream: HRAS activates (+) RAF [Seger 1995, PMID 7601337]
- Downstream: RAF activates (+) MKK1/2 by phosphorylation [Kyriakis 1992, PMID 1322500] [Zheng 1994, PMID 8131746] [Huang 1993, PMID 8248196]